EC 3.5.4.26: diaminohydroxyphosphoribosylaminopyrimidine deaminase

Reaction catalysed:
- 2,5-diamino-6-hydroxy-4-(5-phosphoribosylamino)-pyrimidine + H2O + H(+) = 5-amino-6-(5-phospho-D-ribosylamino)uracil + NH4(+)
Comments:
- The substrate is the product of EC 3.5.4.25.
Class: Hydrolases (EC 3.-.-.-) > Acting on carbon-nitrogen bonds, other than peptide bonds (EC 3.5.-.-) > In cyclic amidines (EC 3.5.4.-)
Rhea reactions: 2,5-diamino-6-hydroxy-4-(5-phosphoribosylamino)-pyrimidine + H2O + H(+) = 5-amino-6-(5-phospho-D-ribosylamino)uracil + NH4(+) (RHEA:21868)
Cofactors recorded on its proteins: Zn(2+) (22)
Pathways recorded on its proteins:
- Cofactor biosynthesis; riboflavin biosynthesis; 5-amino-6-(D-ribitylamino)uracil from GTP (36)

Swiss-Prot proteins (22 in 22 organisms):
- Actinobacillus pleuropneumoniae (Haemophilus pleuropneumoniae): ribD (P50853)
- Ajellomyces capsulatus (strain G186AR / H82 / ATCC MYA-2454 / RMSCC 2432) (Darling's disease fungus) (Histoplasma capsulatum): HCBG_06115 (C0NSI5)
- Aquifex aeolicus (strain VF5): ribD (O66534)
- Arabidopsis thaliana (Mouse-ear cress): PYRD (Q8GWP5)
- Aspergillus oryzae (strain ATCC 42149 / RIB 40) (Yellow koji mold): rib2 (Q2UFA9)
- Bacillus amyloliquefaciens (Bacillus velezensis): ribD (P70814)
- Bacillus subtilis (strain 168): ribD (P17618)
- Buchnera aphidicola subsp. Acyrthosiphon pisum (strain APS) (Acyrthosiphon pisum symbiotic bacterium): ribD1 (P57533)
- Buchnera aphidicola subsp. Baizongia pistaciae (strain Bp): ribD (Q89AB0)
- Buchnera aphidicola subsp. Schizaphis graminum (strain Sg): ribD1 (Q8K9A4)
- Chlamydia muridarum (strain MoPn / Nigg): ribD (Q9PLJ6)
- Chlamydia pneumoniae (Chlamydophila pneumoniae): ribD (Q9Z735)
- Chlamydia trachomatis serovar D (strain ATCC VR-885 / DSM 19411 / UW-3/Cx): ribD (O84735)
- Corynebacterium ammoniagenes (Brevibacterium ammoniagenes): ribD (O24750)
- Escherichia coli (strain K12): ribD (P25539)
- Haemophilus influenzae (strain ATCC 51907 / DSM 11121 / KW20 / Rd): ribD (P44326)
- Mycobacterium tuberculosis (strain ATCC 25618 / H37Rv): ribD (P9WPH1)
- Mycobacterium tuberculosis (strain CDC 1551 / Oshkosh): ribD (P9WPH0)
- Saccharomyces cerevisiae (strain ATCC 204508 / S288c) (Baker's yeast): RIB2 (Q12362)
- Schizosaccharomyces pombe (strain 972 / ATCC 24843) (Fission yeast): rib2 (P87241)
- Synechocystis sp. (strain ATCC 27184 / PCC 6803 / Kazusa): ribD (Q55158)
- Zea mays (Maize): PYRD (B6TRH4)
